A drug

[Properties]
  Formula: C21H20F7N3O4S
  Exact mass: 543.1063
  Mol weight: 543.46

[Efficacy]
  Antipsychotic, Glycine transporter inhibitor

[Targets]
  SLC6A9 (GLYT1)

[Pathways of the targets]
  Synaptic vesicle cycle (hsa04721)

The drug described above: Bitopertin (JAN/USAN/INN)
KEGG drug D10186
Also called: Paliflutine

[Classification]
  Target-based classification of drugs > Transporters > Solute carrier family > SLC6 > SLC6A9 (GLYT1)

[Comment]
  Treatment of schizophrenia
  Treatment of erythropoietic protoporphyria (EPP), including X-linked erythropoietic protoporphyria (XLP)

[Cross-references]
  CAS: 845614-11-1
  PubChem: 135626904
  LigandBox: D10186
